Curated chemical-gene interactions, Comparative Toxicogenomics Database
Organism: Homo sapiens

The compound affects the activity of protein:
- ABCG2 (PMID 30083819)

Compound: diclofensine (MeSH C031292)
